Organism: Mus musculus
Source: miRTarBase
Content: experimentally tested microRNA to target interactions; genes are those of the organism named

Repressed targets with strong evidence (1):
- Slc3a2 (solute carrier family 3 (activators of dibasic and neutral amino acid transport), member 2): Immunofluorescence, Luciferase reporter assay, qRT-PCR, Western blot, Immunoprecipitation (site GAGACAGGGTTTCTCT); PMID 19892711

Weak evidence from HITS-CLIP, PMID 19536157 (1):
- Map3k7 (mitogen-activated protein kinase kinase kinase 7)

Weak evidence from HITS-CLIP, PMID 21258322 (206):
2010315B03Rik, 4930519G04Rik, 9330159F19Rik, Abcc9, Acer1, Aco1, Adra2b, Agl, Airim, Ajuba, Ankub1, Aqp7, Atad2, Bbs1, Birc5, Bloc1s3, C5ar2, Ca8, Ca9, Cbfa2t2, Cbln3, Ccdc127, Cdk7, Cenpl, Cep97,
Cflar, Commd8, Cracr2b, Csrnp3, Cyb5d2, Cybrd1, D930020B18Rik, Dclre1c, Ddhd2, Decr2, Dhrs7b, Dhx37, Dis3l, Disp3, Dnajc1, Dnase2a, Dqx1, Dsg3, Dtl, Dusp3, Dynll1, Ecm2, Ednra, Efr3b, Elmo2,
Emc1, Epb42, Ephx3, Ercc6, Exosc4, Faah, Fam219b, Fbxo43, Fnip2, Foxl1, Gaa, Gdpgp1, Gfpt1, Git2, Gla, Gls, Gm4925, Gmeb1, Gnl3l, Gpr68, Ifnar1, Ift56, Il1rl1, Inpp5e, Irak2,
Isg20l2, Kcnj15, Kcnk6, Kif24, Kl, Klhl41, Knop1, Lats1, Lix1, Lmtk2, Lpp, Lrrc58, Lrrn4cl, Man2a2, Mbd4, Mcc, Mcm5, Mdc1, Med18, Mfap1a, Mfn1, Mfsd11, Mga, Mmp25, Mrgprb1,
Mroh1, Mrpl40, Msrb3, Ncan, Nip7, Nrcam, Nucks1, Nucleolin, Ocln, Ooep, Orc4, Osbpl8, Oscp1, Otx1, Pafah1b2, Parp11, Paxip1, Pclaf, Pctp, Pdxk, Pex13, Pin1, Plek, Pnpla3, Polr3gl,
Prdx1, Psmb11, Ptk6, Ptpn2, Pycr1, Qki, Rac2, Rad1, Ramp1, Ranbp3l, Rbak, Rbm11, Rbm34, Rbm8a, Rbms2, Rfxank, Riok3, Ripor2, Rmi2, Rnd1, Samd8, Sap18, Senp5, Senp8, Sfxn3,
Sgms2, Siglece, Siral2, Slc15a1, Slc25a51, Slc27a1, Slc2a4, Slc35e2, Slc8b1, Smad9, Smco1, Smtnl2, Smyd3, Soat1, Sox7, Spib, Stom, Ston2, Supt7l, Syt15, Tars2, Tbc1d24, Tbl1xr1, Tcf25, Tex9,
Tfam, Tigd3, Tmem263, Tmx4, Tor1aip2, Tox4, Trim27, Trim36, Trmt10a, Ttyh1, Tube1, Ube2j2, Ube2v2, Usp45, Vsig10, Xkr8, Xkrx, Xpnpep3, Xpo1, Zbtb34, Zbtb6, Zbtb8a, Zdhhc3, Zfp317, Zfp345,
Zfp354a, Zfp444, Zfp709, Zfp799, Zfp830, Zmat3

Weak evidence from HITS-CLIP, PMID 23142080 (6):
- Rspry1 (ring finger and SPRY domain containing 1)
- Syne2 (spectrin repeat containing, nuclear envelope 2)
- Akap11 (A kinase anchor protein 11)
- Met (met proto-oncogene, receptor tyrosine kinase)
- Cd151 (CD151 antigen)
- Celf2 (CUGBP, Elav-like family member 2)

Weak evidence from HITS-CLIP, PMID 23597149 (8):
Bach2, Timmdc1, Polr1b, Pde4c, Cd93, Zbtb44, Gjc3, Ppm1k

Weak evidence from HITS-CLIP, PMID 25083871 (37):
Fitm2, Cts8, Arl5a, Ccl9, Dusp7, Tstd2, Kif1b, Itga4, Nsl1, Dcbld2, Arhgap19, Eno2, Sack1d, Tnfrsf10b, Slc6a20b, Nosip, 4933427D06Rik, Zbtb8b, Mzt1, B4galnt2, Mrpl35, Fadd, Cntnap2, Bpnt1, Zfp42,
Gal3st3, Ostf1, Mmachc, Has2, Zdbf2, Gabrb2, Stam, Krtap6-1, Mkrn3, Ehd4, Gna13, Ids

microRNA: mmu-miR-706
